Reaction catalysed:
- D-xylono-1,4-lactone 5-phosphate + H2O = 5-phospho-D-xylonate + H(+)
- L-arabino-1,4-lactone 5-phosphate + H2O = 5-phospho-L-arabinonate + H(+)
Rhea reactions: D-xylono-1,4-lactone 5-phosphate + H2O = 5-phospho-D-xylonate + H(+) (RHEA:52644); L-arabino-1,4-lactone 5-phosphate + H2O = 5-phospho-L-arabinonate + H(+) (RHEA:52648)
Cofactors recorded on its proteins: Zn(2+) (2)

Swiss-Prot proteins (2 in 2 organisms):
- Mycoplasmopsis agalactiae (strain NCTC 10123 / CIP 59.7 / PG2) (Mycoplasma agalactiae): MAG6390 (A5IZ80)
- Mycoplasmopsis synoviae (strain 53) (Mycoplasma synoviae): MS53_0025 (Q4A724)

This is EC 3.1.1.104, 5-phospho-D-xylono-1,4-lactonase.
Class: Hydrolases (EC 3.-.-.-) > Acting on ester bonds (EC 3.1.-.-) > Carboxylic ester hydrolases (EC 3.1.1.-)
Comments:
- The enzyme, characterized from Mycoplasma spp., contains a binuclear metal center with two zinc cations.
- The enzyme is specific for the phosphorylated forms, and is unable to hydrolyze non-phosphorylated 1,4-lactones.
